Pathway figure: Schematic presentation of the proposed model: Role of protein farnesylation in burn-induced metabolic derangements
Paper: Burn-induced muscle metabolic derangements and mitochondrial dysfunction are associated with activation of HIF-1α and mTORC1: Role of protein farnesylation. Harumasa Nakazawa, et al. Sci Rep. 2017;7:6618. PMC5529411, F9
Possible Homo sapiens genes, matched automatically to the figure's text: HIF1A, RPTOR, MTOR

Caption: Schematic presentation of the proposed model: Role of protein farnesylation in burn-induced metabolic derangements. Our data indicate that protein farnesylation causes and/or exacerbates activation of the HIF-1α pathway and mTORC1, mitochondrial dysfunction, and ER stress, all of which contribute in concert to burn-induced muscle metabolic derangements, including insulin resistance and increases in lactate production and protein breakdown. Farnesyltransferase (FTase) inhibitor (FTI) prevents burn-induced metabolic derangements by inhibiting or mitigating the impact of burn injury on HIF-1α, mTORC1, mitochondria, and ER stress in mouse skeletal muscle.
